Possible Homo sapiens genes, matched automatically to the figure's text: PRX, SMO, GSK3B, CTNNB1, APC

Caption: Prx II regulates CSC properties of colorectal cancers via PI3K/AKT, Hedgehog and Wnt/β-Catenin signaling. (A) Induced PI3K/AKT signaling by overexpressed Prx II in colorectal cancer cells to increase cell survival by inhibiting apoptosis. (B) Prx II-mediated overactivation of Hedgehog pathway by increasing the expressions of PTC, SMO and Gli zinc finger transcription factors to promote stemness-associated properties. (C) Activation of Wnt pathway by overexpressed Prx II. Wnt signaling induces translocation of β-Catenin to nucleus by activated Dishevelled and inactivated GSK-3β activities. Translocated β-Catenin induces the transcription of LEF/TCF complex target genes such as survivin and c-Myc. Activation of these genes and deactivation of degradation signals maintains the stemness-associated properties of colorectal cancers.
Paper: Peroxiredoxin II Regulates Cancer Stem Cells and Stemness-Associated Properties of Cancers. Nisansala Chandimali, et al. Cancers (Basel). 2018 Sep;10(9):305. PMC6162743, F7
Pathway figure: Prx II regulates CSC properties of colorectal cancers via PI3K/AKT, Hedgehog and Wnt/Beta-Catenin signaling
